Caption: Overview of the molecular control of stomatal development. (A) In Arabidopsis thaliana the stomatal lineage is initiated when an undifferentiated protodermal cell is specified to become a meristemoid mother cell (MMC) via the actions of a heterodimeric protein complex consisting of bHLH transcription factors SPEECHLESS (SPCH) and either SCREAM (SCRM) or SCRM2 (also referred to as ICE1 and ICE2). The MMC then undergoes an asymmetric entry division again promoted by SPCH and SCRM/2 activity. SPCH is phospho-regulated via the activity of a mitogen activated protein kinase (MAPK) pathway that facilitates signals being relayed from the plasma membrane to the nuclear-residing transcription factors. TOO MANY MOUTHS (TMM) and ERECTA family proteins act to regulate external signals that trigger the MAPK pathway from outside the cell. Binding of EPIDERMAL PATTERNING FACTOR (EPF) 2 signaling peptide to ERECTA family proteins particularly ERECTA (ER) increases MAPK activity and SPCH is phosphorylated thereby preventing stomatal lineage progression. Conversely, if EPF-like 9 (EPFL 9, also known as STOMAGEN) outcompetes EPF2, then the MAPK pathway is not activated and SPCH activity is preserved. The heterodimeric unit of SPCH and SCRM/2 is self-regulatory as SPCH drives the expression of EPF2. Additional meristemoids can be generated via spacing divisions where an SLGC divides away from an already formed meristemoid, and via self-renewing amplifying divisions of an existing meristemoid. Both of these divisions are solicited by SPCH and SCRM/2 activity. For meristemoids to advance to guard mother cell (GMC) state, the bHLH MUTE is required in combination with SCRM/2. This is again under the control of the MAPK pathway. Instead of EPF2, EPF1 competes with EPFL9 for the binding of ERECTA proteins particularly ER-like 1 (ERL1) with moderation again via TMM. EPF1 bound ERL1 leads to increased MAPK activity and prevents stomatal lineage advancement. For a GMC to symmetrically divide and form a pair of guard cells (GCs) both MUTE, and then FAMA, again in combination with SCRM/2 are required. FAMA, like SPCH and MUTE, is also regulated via MAPK activity, although how this occurs is not well understood. (B) A suggested model for Physcomitrium patens stomatal development. Mosses and hornworts initiate stomatal development module when a protodermal cell expands and becomes an ovoid GMC. For P. patens, the GMC then undergoes an incomplete symmetric division leading to the formation of a single ovoid shaped GC. Where the previously described PpSMF1, PpSCRM1, PpTMM, PpEPF1, and PpERECTA1 gene products function during the developmental module remain to be determined.
Paper: Stomata and Sporophytes of the Model Moss Physcomitrium patens. Robert S. Caine, et al. Front Plant Sci. 2020;11:643. PMC7261847, F1
Pathway figure: Molecular control of stomatal development
